Caption: Schematic representation of metabolic pathways in oligodendroglial cells. Those indicated in red (glycolysis, pentose phosphate pathway, and hexosamine pathway) require glucose. The pathways circled in blue (fatty acid synthesis, Kreb’s cycle, and oxidative phosphorylation ( electron transport chain)) can also be fueled by alternative sources of energy, namely lactate, ketone bodies, and N-acetyl aspartate (NAA).
Paper: Oligodendroglial Energy Metabolism and (re)Myelination. Vanja Tepavčević. Life (Basel). 2021 Mar;11(3):238. PMC7998845, F2
Pathway figure: Metabolic pathways in oligodendroglial cells
